MNXR177203: RXN-8366.c

Reaction: 1,2-di-(9Z,12Z-octadecadienoyl)-3-beta-D-galactosyl-sn-glycerol = 1-(9Z,12Z,15Z-octadecatrienoyl)-2-acyl-3-[beta-D-galactosyl]-sn-glycerol
Not balanced or not checked.
EC numbers: 1.14.99.-

The same reaction in each source database:
- ModelSEED rxn24865 (RXN-8366.c): 1,2-(9Z,12Z-octadecadienoyl)-3-O-beta-D-galactosyl-sn-glycerol = 2 H+ + 1-18:3-2-18:2-monogalactosyldiacylglycerol
- ModelSEED rxn24866 (RXN-8366.d): 1,2-(9Z,12Z-octadecadienoyl)-3-O-beta-D-galactosyl-sn-glycerol = 2 H+ + 1-18:3-2-18:2-monogalactosyldiacylglycerol
- ModelSEED rxn32024 (RXN-8366; rxn1352_r): 1,2-(9Z,12Z-octadecadienoyl)-3-O-beta-D-galactosyl-sn-glycerol = 2 H+ + 1-18:3-2-18:2-monogalactosyldiacylglycerol
